BG3
Organism: Arabidopsis thaliana
Protein name: Probable glucan endo-1,3-beta-glucosidase BG3

Receptors in cell-cell communication lists:
AT5G47510: listed by PlantPhoneDB; from interactome2.0
PCR1 (Protein PLANT CADMIUM RESISTANCE 1): listed by PlantPhoneDB; from STRING